Norethindrone
Macaca radiata, Comparative Toxicogenomics Database, MeSH D009640

Norethindrone results in decreased expression of protein:
- LHB (PMID 21153203)

Effects on cell and tissue processes:
- Norethindrone results in increased apoptotic process, in Testis, Spermatozoa (PMID 21153203)
- [Norethindrone results in decreased abundance of Testosterone] which results in decreased spermatogenesis, in Testis (PMID 21153203)
